Lysolipid incorporation into ER (PW002532)

Organism: Saccharomyces cerevisiae S288C
Source: YMDB

Reactions of these enzymes among the pathway's metabolites
1. Adenosine triphosphate + water + PC(14:0/0:0) => ADP + phosphate + PC(14:0/0:0); enzyme: Probable phospholipid-transporting ATPase DNF2 (DNF2), Probable phospholipid-transporting ATPase DNF1 (DNF1), Alkylphosphocholine resistance protein LEM3 (LEM3)
2. Adenosine triphosphate + water + PE(14:0/0:0) => ADP + phosphate + PE(14:0/0:0); enzyme: Probable phospholipid-transporting ATPase DNF2 (DNF2), Probable phospholipid-transporting ATPase DNF1 (DNF1), Alkylphosphocholine resistance protein LEM3 (LEM3)
3. Lyso-PI(14:0/0:0) + Adenosine triphosphate + water => Lyso-PI(14:0/0:0) + ADP + phosphate; enzyme: Probable phospholipid-transporting ATPase DNF2 (DNF2), Probable phospholipid-transporting ATPase DNF1 (DNF1), Alkylphosphocholine resistance protein LEM3 (LEM3)
4. Lyso-PS(0:0/14:0) + Adenosine triphosphate + water => Lyso-PS(0:0/14:0) + ADP + phosphate; enzyme: Probable phospholipid-transporting ATPase DNF2 (DNF2), Probable phospholipid-transporting ATPase DNF1 (DNF1), Alkylphosphocholine resistance protein LEM3 (LEM3)
5. Adenosine triphosphate + water + Lyso-PI(0:0/14:0) => ADP + phosphate + Lyso-PI(0:0/14:0); enzyme: Probable phospholipid-transporting ATPase DNF2 (DNF2), Probable phospholipid-transporting ATPase DNF1 (DNF1), Alkylphosphocholine resistance protein LEM3 (LEM3)
6. Glycerophosphocholine + water => hydron + Glycerol 3-phosphate + Choline; enzyme: Glycerophosphodiester phosphodiesterase GDE1 (GDE1)
7. Choline + Adenosine triphosphate => ADP + hydron + Phosphorylcholine; enzyme: Choline kinase (CKI1)
8. Phosphorylcholine + Cytidine triphosphate + hydron => Citicoline + Pyrophosphate; enzyme: Choline-phosphate cytidylyltransferase (PCT1)
9. Citicoline + DG(14:0/14:0/0:0) => Cytidine monophosphate + hydron + PC(14:0/14:0); enzyme: Cholinephosphotransferase 1 (CPT1)
10. Choline + Adenosine triphosphate => Adenosine diphosphate + Hydrogen Ion + Phosphorylcholine; enzyme: Choline kinase (CKI1)
11. PE(14:0/14:0) + S-Adenosyl-L-methionine => PE-NMe(14:0/14:0) + hydron + S-Adenosylhomocysteine; enzyme: Phosphatidylethanolamine N-methyltransferase (PEM1)
12. PE-NMe(14:0/14:0) + S-Adenosyl-L-methionine => PE-NMe2(14:0/14:0) + S-Adenosylhomocysteine + hydron; enzyme: Methylene-fatty-acyl-phospholipid synthase (OPI3)
13. PE-NMe2(14:0/14:0) + S-Adenosyl-L-methionine => S-Adenosylhomocysteine + hydron + PC(14:0/14:0); enzyme: Methylene-fatty-acyl-phospholipid synthase (OPI3)
14. PE-NMe2(14:0/14:0) + S-Adenosylmethionine => S-Adenosylhomocysteine + Hydrogen Ion + PC(14:0/14:0); enzyme: Methylene-fatty-acyl-phospholipid synthase (OPI3)
15. PE-NMe(14:0/14:0) + S-Adenosylmethionine => PE-NMe2(14:0/14:0) + S-Adenosylhomocysteine + Hydrogen Ion; enzyme: Methylene-fatty-acyl-phospholipid synthase (OPI3)
16. PE(14:0/14:0) + S-Adenosylmethionine => PE-NMe(14:0/14:0) + Hydrogen Ion + S-Adenosylhomocysteine; enzyme: Phosphatidylethanolamine N-methyltransferase (PEM1)

Proteins
Choline kinase (CKI1, YLR133W, P20485); Glycerophosphodiester phosphodiesterase GDE1 (GDE1, YPL110C, Q02979); Cholinephosphotransferase 1 (CPT1, YNL130C, P17898); Choline-phosphate cytidylyltransferase (PCT1, YGR202C, P13259); Probable phospholipid-transporting ATPase DNF3 (DNF3, YMR162C, Q12674); Probable phospholipid-transporting ATPase DNF2 (DNF2, YDR093W, Q12675); Probable phospholipid-transporting ATPase DNF1 (DNF1, YER166W, P32660); Phosphatidylethanolamine N-methyltransferase (PEM1, YGR157W, P05374); Methylene-fatty-acyl-phospholipid synthase (OPI3, YJR073C, P05375); Lysophospholipase NTE1 (NTE1, YML059C, Q04958); Alkylphosphocholine resistance protein LEM3 (LEM3, YNL323W, P42838); A0A0D4 (A0A0D4); Uncharacterized protein YNR048W (CRF1, YNR048W, P53740)

Metabolites
Glycerol 3-phosphate; Citicoline; Adenosine triphosphate; Phosphorylcholine; S-Adenosylhomocysteine; Pyrophosphate; Choline; Cytidine triphosphate; S-Adenosylmethionine; Glycerophosphocholine; Cytidine monophosphate; S-Adenosyl-L-methionine; sn-Glycero-3-phosphocholine; hydron; water; phosphate; ADP; PA(16:0/16:1(9Z)); PC(14:0/0:0); PE(14:0/0:0); PI(14:0/14:0); DG(14:0/14:0/0:0); Lyso-PI(14:0/0:0); Lyso-PI(0:0/14:0); Lyso-PS(14:0/0:0)2-azaniumyl-3-{[2-hydroxy-3-(tetradecanoyloxy)propyl phosphono]oxy}propanoateC20H39NO9P; Lyso-PS(0:0/14:0); PC(14:0/14:0); PE-NMe2(14:0/14:0); PE-NMe(14:0/14:0); PE(14:0/14:0); PS(14:0/14:0)